Mfn1: innate immunity interactions
Curated in InnateDB. Organism: Mus musculus.

Nlrp3 interacts with Mfn1 (physical association). anti bait coimmunoprecipitation, bone marrow-derived macrophage, PMID 24127597